DVL1 (dishevelled segment polarity protein 1)
Homo sapiens, CollecTRI2

Regulator class: candidate transcription cofactor
Content: signed links from curated resources and from text mining of abstracts (ExTRI2); counts in brackets are statements of an increase or a decrease

Activated targets (25):
- ABCB1 (ATP binding cassette subfamily B member 1): ExTRI2; PMID 29383202
- ABCC2 (ATP binding cassette subfamily C member 2): ExTRI2 (2 up, 0 down); PMID 29383202
- AKT1 (AKT serine/threonine kinase 1): ExTRI2 (2 up, 0 down); PMID 15993040, 15608632
- APC (APC regulator of Wnt signaling pathway): ExTRI2; PMID 20224554
- AXIN2 (axin 2): ExTRI2; PMID 37830616
- BCL2 (BCL2 apoptosis regulator): ExTRI2 (2 up, 0 down); PMID 25643607, 29383202
- BCRP1 (BCR pseudogene 1): ExTRI2; PMID 25643607
- CDH5 (cadherin 5): ExTRI2; PMID 37830616
- CLDN1 (claudin 1): ExTRI2; PMID 37830616
- CLDN5 (claudin 5): ExTRI2; PMID 37830616
- CTNNB1 (catenin beta 1): ExTRI2 (17 up, 3 down); PMID 15279902, 20572159, 18692936, 9867820, 32888647, 30041403, 10330181, 21689639 and 12 more
- CTNND1 (catenin delta 1): ExTRI2; PMID 20572159
- HNF4A (hepatocyte nuclear factor 4 alpha): ExTRI2; PMID 29383202
- LEF1 (lymphoid enhancer binding factor 1): ExTRI2 (2 up, 0 down); PMID 11742004
- LRRK2 (leucine rich repeat kinase 2): ExTRI2; PMID 19625296
- MAPK10 (mitogen-activated protein kinase 10): ExTRI2; PMID 29510185
- MAPK8 (mitogen-activated protein kinase 8): ExTRI2 (7 up, 0 down); PMID 15608632, 9867820, 11803455, 18187455, 11438574, 17187786
- MYC (MYC proto-oncogene, bHLH transcription factor): ExTRI2 (3 up, 0 down); PMID 34733415, 34288405, 27888798, 23160799
- NANOG (Nanog homeobox): ExTRI2 (3 up, 0 down); PMID 21689639, 34288405, 34733415
- NPPA (natriuretic peptide A): ExTRI2 (2 up, 0 down); PMID 17210832, 20177000
- PGP (phosphoglycolate phosphatase): ExTRI2 (3 up, 0 down); PMID 25643607, 29383202
- RHOA (ras homolog family member A): ExTRI2 (4 up, 0 down); PMID 20810787
- SMURF2 (SMAD specific E3 ubiquitin protein ligase 2): ExTRI2; PMID 32392721
- SOX2 (SRY-box transcription factor 2): ExTRI2; PMID 34288405
- TCF7L2 (transcription factor 7 like 2): ExTRI2; PMID 12556519

Repressed targets (2):
- AXIN1 (axin 1): ExTRI2; PMID 10196136
- GSK3B (glycogen synthase kinase 3 beta): ExTRI2; PMID 25643607

Targets with no sign in the literature, given a positive sign by the database's default rules (8):
- CCND1 (cyclin D1): ExTRI2; PMID 34733415
- CYP19A1 (cytochrome P450 family 19 subfamily A member 1): ExTRI2; PMID 30479694
- OCLN (occludin): ExTRI2; PMID 37830616
- POU5F1 (POU class 5 homeobox 1): ExTRI2; PMID 34733415
- PRRT2 (proline rich transmembrane protein 2): ExTRI2; PMID 11438574
- SSTR2 (somatostatin receptor 2): ExTRI2; PMID 36965619
- TAS1R3 (taste 1 receptor member 3): ExTRI2; PMID 12856281
- TJP1 (tight junction protein 1): ExTRI2; PMID 37830616
